Stearic Acids
Homo sapiens, Comparative Toxicogenomics Database, MeSH D013229

Stearic Acids analog results in increased expression of mRNA:
- PTPN11 (PMID 27572461)

Stearic Acids analog results in increased phosphorylation of protein:
- PXN (PMID 27572461)

Interactions in context:
- Stearic Acids analog binds to and results in decreased activity of PTPN11 protein (PMID 27572461)
